Dietary Fats (part 15 of 22)
Rattus norvegicus, Comparative Toxicogenomics Database, MeSH D004041

- Berberine affects the reaction [[Streptozocin co-treated with Dietary Carbohydrates co-treated with Dietary Fats] affects glutathione biosynthetic process], in Liver (PMID 20828602)
- [bisphenol A co-treated with Dietary Fats] results in increased glutathione biosynthetic process, in Serum (PMID 24472609)
- bisphenol A promotes the reaction [Dietary Fats results in decreased glutathione biosynthetic process], in Liver (PMID 25112833)
- bisphenol A promotes the reaction [Dietary Fats results in increased glutathione biosynthetic process], in Leydig Cells (PMID 24472609)
- caryophyllene inhibits the reaction [[Dietary Fats co-treated with Fructose] results in decreased glutathione biosynthetic process], in Aorta (PMID 30343038)
- Coconut Oil inhibits the reaction [APP protein promotes the reaction [Dietary Fats results in decreased glutathione biosynthetic process]], in Hippocampus (PMID 29729307)
- Coconut Oil inhibits the reaction [Dietary Fats promotes the reaction [APP protein results in decreased glutathione biosynthetic process]], in Hippocampus (PMID 29729307)
- Dietary Fats affects glutathione biosynthetic process, in Kidney (PMID 31981641)
- [Dietary Fats affects glutathione biosynthetic process] which results in decreased abundance of Glutathione, in Kidney (PMID 31981641)
- [Dietary Fats affects glutathione biosynthetic process] which results in increased abundance of Glutathione Disulfide, in Kidney (PMID 31981641)
- [Dietary Fats co-treated with Fructose] results in decreased glutathione biosynthetic process, in Liver (PMID 26327248)
- [Dietary Fats co-treated with Fructose] results in decreased glutathione biosynthetic process, in Kidney (PMID 26327248)
- [Dietary Fats co-treated with Fructose] results in decreased glutathione biosynthetic process, in Aorta (PMID 30343038)
- [Dietary Fats co-treated with Streptozocin] results in decreased glutathione biosynthetic process, in Kidney (PMID 24877639)
- Dietary Fats promotes the reaction [APP protein results in decreased glutathione biosynthetic process], in Hippocampus (PMID 29729307)
- Dietary Fats results in decreased glutathione biosynthetic process, in Liver (PMID 25087745, 25112833)
- Dietary Fats results in decreased glutathione biosynthetic process, in Hippocampus (PMID 29729307)
- Dietary Fats results in increased glutathione biosynthetic process, in Leydig Cells (PMID 24472609)
- Diosgenin inhibits the reaction [[Streptozocin co-treated with Dietary Fats] results in decreased glutathione biosynthetic process], in Liver (PMID 24001619)
- Diosgenin inhibits the reaction [[Streptozocin co-treated with Dietary Fats] results in decreased glutathione biosynthetic process], in Heart (PMID 24001619)
- Ellagic Acid inhibits the reaction [[Dietary Fats co-treated with Streptozocin] results in decreased glutathione biosynthetic process], in Kidney (PMID 24877639)
- Gallic Acid inhibits the reaction [[Streptozocin co-treated with Dietary Fats] results in decreased glutathione biosynthetic process], in Kidney (PMID 26341651)
- iodopravadoline inhibits the reaction [caryophyllene inhibits the reaction [[Dietary Fats co-treated with Fructose] results in decreased glutathione biosynthetic process]], in Aorta (PMID 30343038)
- Metformin inhibits the reaction [[Streptozocin co-treated with Dietary Fats] results in decreased glutathione biosynthetic process], in Liver (PMID 24001619)
- Metformin inhibits the reaction [[Streptozocin co-treated with Dietary Fats] results in decreased glutathione biosynthetic process], in Heart (PMID 24001619)
- morin analog inhibits the reaction [[Streptozocin co-treated with Dietary Fats] results in decreased glutathione biosynthetic process], in Plasma (PMID 24854284)
- Orlistat inhibits the reaction [Dietary Fats results in decreased glutathione biosynthetic process], in Liver (PMID 25087745)
- Pioglitazone inhibits the reaction [[Dietary Fats co-treated with Fructose] results in decreased glutathione biosynthetic process], in Aorta (PMID 30343038)
- Pioglitazone inhibits the reaction [[Streptozocin co-treated with Dietary Fats] results in decreased glutathione biosynthetic process], in Heart (PMID 24001619)
- Pioglitazone inhibits the reaction [[Streptozocin co-treated with Dietary Fats] results in decreased glutathione biosynthetic process], in Liver (PMID 24001619)
- piperine inhibits the reaction [Dietary Fats results in decreased glutathione biosynthetic process], in Liver (PMID 25087745)
- Rosiglitazone affects the reaction [[Streptozocin co-treated with Dietary Carbohydrates co-treated with Dietary Fats] affects glutathione biosynthetic process], in Serum (PMID 20828602)
- Rosiglitazone affects the reaction [[Streptozocin co-treated with Dietary Carbohydrates co-treated with Dietary Fats] affects glutathione biosynthetic process], in Liver (PMID 20828602)
- [Streptozocin co-treated with Dietary Carbohydrates co-treated with Dietary Fats] affects glutathione biosynthetic process, in Liver (PMID 20828602)
- [Streptozocin co-treated with Dietary Carbohydrates co-treated with Dietary Fats] affects glutathione biosynthetic process, in Serum (PMID 20828602)
- [Streptozocin co-treated with Dietary Fats] results in decreased glutathione biosynthetic process, in Liver (PMID 24001619)
- [Streptozocin co-treated with Dietary Fats] results in decreased glutathione biosynthetic process, in Heart (PMID 24001619)
- [Streptozocin co-treated with Dietary Fats] results in decreased glutathione biosynthetic process, in Plasma (PMID 24854284)
- [Streptozocin co-treated with Dietary Fats] results in decreased glutathione biosynthetic process, in Kidney (PMID 26341651)
- Zinc Compounds inhibits the reaction [[Streptozocin co-treated with Dietary Fats] results in decreased glutathione biosynthetic process], in Plasma (PMID 24854284)
- agomelatine inhibits the reaction [Dietary Fats results in increased glutathione metabolic process], in Kidney (PMID 34081941)
- agomelatine inhibits the reaction [[Dietary Fats results in increased glutathione metabolic process] which results in decreased abundance of Glutathione], in Kidney (PMID 34081941)
- Caffeine inhibits the reaction [[Dietary Fats affects glutathione metabolic process] which results in decreased abundance of Glutathione], in Liver (PMID 29249184)
- Dichlorodiphenyl Dichloroethylene promotes the reaction [Dietary Fats results in increased glutathione metabolic process], in Liver (PMID 31022254)
- Dichlorodiphenyl Dichloroethylene promotes the reaction [[Dietary Fats results in increased glutathione metabolic process] which results in increased abundance of Glutathione Disulfide], in Liver (PMID 31022254)
- Dietary Fats affects glutathione metabolic process, in Liver (PMID 22327056, 29249184)
- [Dietary Fats affects glutathione metabolic process] which results in decreased abundance of Glutathione, in Liver (PMID 29249184)
- [Dietary Fats co-treated with Ethanol] results in increased glutathione metabolic process, in Hippocampus (PMID 30372842)
- [[Dietary Fats co-treated with Ethanol] results in increased glutathione metabolic process] which results in decreased abundance of Glutathione, in Hippocampus (PMID 30372842)
- [[Dietary Fats co-treated with Ozone] affects glutathione metabolic process] which results in increased oxidation of Glutathione, in Lung (PMID 34299170)
- [Dietary Fats co-treated with Streptozocin] affects glutathione metabolic process, in Plasma (PMID 36169646)
- [[Dietary Fats co-treated with Streptozocin] affects glutathione metabolic process] which results in decreased abundance of Glutathione, in Plasma (PMID 36169646)
- Dietary Fats results in increased glutathione metabolic process, in Kidney (PMID 34081941)
- Dietary Fats results in increased glutathione metabolic process, in Hippocampus (PMID 30372842)
- Dietary Fats results in increased glutathione metabolic process, in Testis (PMID 32450208)
- Dietary Fats results in increased glutathione metabolic process, in Liver (PMID 31022254)
- [Dietary Fats results in increased glutathione metabolic process] which results in decreased abundance of Glutathione, in Hippocampus (PMID 30372842)
- [Dietary Fats results in increased glutathione metabolic process] which results in decreased abundance of Glutathione, in Kidney (PMID 34081941)
- [Dietary Fats results in increased glutathione metabolic process] which results in increased abundance of Glutathione, in Testis (PMID 32450208)
- [Dietary Fats results in increased glutathione metabolic process] which results in increased abundance of Glutathione Disulfide, in Liver (PMID 31022254)
- Melatonin inhibits the reaction [[Dietary Fats co-treated with Ethanol] results in increased glutathione metabolic process], in Hippocampus (PMID 30372842)
- Melatonin inhibits the reaction [[[Dietary Fats co-treated with Ethanol] results in increased glutathione metabolic process] which results in decreased abundance of Glutathione], in Hippocampus (PMID 30372842)
- Melatonin inhibits the reaction [Dietary Fats results in increased glutathione metabolic process], in Hippocampus (PMID 30372842)
- Melatonin inhibits the reaction [[Dietary Fats results in increased glutathione metabolic process] which results in decreased abundance of Glutathione], in Hippocampus (PMID 30372842)
- nerolidol inhibits the reaction [[[Dietary Fats co-treated with Streptozocin] affects glutathione metabolic process] which results in decreased abundance of Glutathione], in Plasma (PMID 36169646)
- Thioctic Acid inhibits the reaction [Dietary Fats affects glutathione metabolic process], in Liver (PMID 22327056)
- Vildagliptin inhibits the reaction [Dietary Fats results in increased glutathione metabolic process], in Kidney (PMID 34081941)
- Vildagliptin inhibits the reaction [[Dietary Fats results in increased glutathione metabolic process] which results in decreased abundance of Glutathione], in Kidney (PMID 34081941)
- Berberine affects the reaction [[Streptozocin co-treated with Dietary Carbohydrates co-treated with Dietary Fats] affects glutathione peroxidase activity], in Liver (PMID 20828602)
- Berberine affects the reaction [[Streptozocin co-treated with Dietary Carbohydrates co-treated with Dietary Fats] affects glutathione peroxidase activity], in Serum (PMID 20828602)
- bisacurone inhibits the reaction [[Dietary Sugars co-treated with Dietary Fats co-treated with Streptozocin] results in decreased glutathione peroxidase activity], in Kidney (PMID 36510688)
- diaoxinxuekang inhibits the reaction [Dietary Fats results in decreased glutathione peroxidase activity], in Serum (PMID 37648050)
- [Dietary Fats co-treated with bisphenol A] results in decreased glutathione peroxidase activity, in Liver (PMID 25112833)
- [Dietary Fats co-treated with Streptozocin] results in decreased glutathione peroxidase activity, in Kidney (PMID 24877639)
- [Dietary Fats co-treated with Streptozocin] results in decreased glutathione peroxidase activity, in Erythrocytes (PMID 36169646)
- [Dietary Fats co-treated with Sucrose] results in decreased glutathione peroxidase activity, in Kidney (PMID 39986364)
- Dietary Fats promotes the reaction [Permethrin results in decreased glutathione peroxidase activity], in Heart (PMID 34224971)
- Dietary Fats results in decreased glutathione peroxidase activity, in Liver (PMID 25087745)
- Dietary Fats results in decreased glutathione peroxidase activity, in Myocardium (PMID 23551926)
- Dietary Fats results in decreased glutathione peroxidase activity, in Aorta (PMID 23551926)
- Dietary Fats results in decreased glutathione peroxidase activity, in Heart (PMID 34224971)
- Dietary Fats results in decreased glutathione peroxidase activity, in Serum (PMID 37648050)
- Dietary Fats results in increased glutathione peroxidase activity, in Leydig Cells (PMID 24472609)
- [Dietary Sugars co-treated with Dietary Fats co-treated with Streptozocin] results in decreased glutathione peroxidase activity, in Kidney (PMID 36510688)
- Diosgenin inhibits the reaction [[Streptozocin co-treated with Dietary Fats] results in decreased glutathione peroxidase activity], in Heart (PMID 24001619)
- Diosgenin inhibits the reaction [[Streptozocin co-treated with Dietary Fats] results in decreased glutathione peroxidase activity], in Liver (PMID 24001619)
- Ellagic Acid inhibits the reaction [[Dietary Fats co-treated with Streptozocin] results in decreased glutathione peroxidase activity], in Kidney (PMID 24877639)
- Ficusin inhibits the reaction [[Streptozocin co-treated with Dietary Fats] results in decreased glutathione peroxidase activity], in Liver (PMID 27350165)
- [Fish Oils co-treated with Resveratrol] inhibits the reaction [Dietary Fats results in decreased glutathione peroxidase activity], in Aorta (PMID 23551926)
- [Fish Oils co-treated with Resveratrol] inhibits the reaction [Dietary Fats results in decreased glutathione peroxidase activity], in Myocardium (PMID 23551926)
- Fish Oils inhibits the reaction [Dietary Fats results in decreased glutathione peroxidase activity], in Myocardium (PMID 23551926)
- Fish Oils inhibits the reaction [Dietary Fats results in decreased glutathione peroxidase activity], in Aorta (PMID 23551926)
- Gallic Acid inhibits the reaction [[Streptozocin co-treated with Dietary Fats] results in decreased glutathione peroxidase activity], in Kidney (PMID 26341651)
- gamma-sitosterol inhibits the reaction [[Dietary Fats co-treated with Sucrose] results in decreased glutathione peroxidase activity], in Kidney (PMID 39986364)
- Glyburide inhibits the reaction [[Dietary Sugars co-treated with Dietary Fats co-treated with Streptozocin] results in decreased glutathione peroxidase activity], in Kidney (PMID 36510688)
- Metformin inhibits the reaction [[Dietary Fats co-treated with Sucrose] results in decreased glutathione peroxidase activity], in Kidney (PMID 39986364)
- Metformin inhibits the reaction [[Streptozocin co-treated with Dietary Fats] results in decreased glutathione peroxidase activity], in Heart (PMID 24001619)
- Metformin inhibits the reaction [[Streptozocin co-treated with Dietary Fats] results in decreased glutathione peroxidase activity], in Liver (PMID 24001619)
- morin analog inhibits the reaction [[Streptozocin co-treated with Dietary Fats] results in decreased glutathione peroxidase activity], in Serum (PMID 24854284)
- nerolidol inhibits the reaction [[Dietary Fats co-treated with Streptozocin] results in decreased glutathione peroxidase activity], in Erythrocytes (PMID 36169646)
- Orlistat inhibits the reaction [Dietary Fats results in decreased glutathione peroxidase activity], in Liver (PMID 25087745)
- Permethrin promotes the reaction [Dietary Fats results in decreased glutathione peroxidase activity], in Heart (PMID 34224971)
- Phosphocreatine inhibits the reaction [Dietary Fats results in decreased glutathione peroxidase activity], in Serum (PMID 37648050)
- Pioglitazone inhibits the reaction [[Streptozocin co-treated with Dietary Fats] results in decreased glutathione peroxidase activity], in Liver (PMID 24001619, 27350165)
- Pioglitazone inhibits the reaction [[Streptozocin co-treated with Dietary Fats] results in decreased glutathione peroxidase activity], in Heart (PMID 24001619)
- piperine inhibits the reaction [Dietary Fats results in decreased glutathione peroxidase activity], in Liver (PMID 25087745)
- Resveratrol inhibits the reaction [Dietary Fats results in decreased glutathione peroxidase activity], in Myocardium (PMID 23551926)
- Resveratrol inhibits the reaction [Dietary Fats results in decreased glutathione peroxidase activity], in Aorta (PMID 23551926)
- Rosiglitazone affects the reaction [[Streptozocin co-treated with Dietary Carbohydrates co-treated with Dietary Fats] affects glutathione peroxidase activity], in Serum (PMID 20828602)
- Rosiglitazone affects the reaction [[Streptozocin co-treated with Dietary Carbohydrates co-treated with Dietary Fats] affects glutathione peroxidase activity], in Liver (PMID 20828602)
- [Streptozocin co-treated with Dietary Carbohydrates co-treated with Dietary Fats] affects glutathione peroxidase activity, in Serum (PMID 20828602)
- [Streptozocin co-treated with Dietary Carbohydrates co-treated with Dietary Fats] affects glutathione peroxidase activity, in Liver (PMID 20828602)
- [Streptozocin co-treated with Dietary Fats] results in decreased glutathione peroxidase activity, in Heart (PMID 24001619)
- [Streptozocin co-treated with Dietary Fats] results in decreased glutathione peroxidase activity, in Liver (PMID 24001619, 27350165)
- [Streptozocin co-treated with Dietary Fats] results in decreased glutathione peroxidase activity, in Serum (PMID 24854284)
- [Streptozocin co-treated with Dietary Fats] results in decreased glutathione peroxidase activity, in Kidney (PMID 26341651)
- Zinc Compounds inhibits the reaction [[Streptozocin co-treated with Dietary Fats] results in decreased glutathione peroxidase activity], in Serum (PMID 24854284)
- bisphenol A promotes the reaction [Dietary Fats results in decreased glutathione transferase activity], in Liver (PMID 25112833)
- bisphenol A promotes the reaction [Dietary Fats results in decreased glutathione transferase activity], in Blood, Serum (PMID 35945320)
- [Dietary Fats co-treated with Sucrose] results in decreased glutathione transferase activity, in Kidney (PMID 39986364)
- Dietary Fats results in decreased glutathione transferase activity, in Liver (PMID 25112833)
- Dietary Fats results in decreased glutathione transferase activity, in Blood, Serum (PMID 35945320)
- [Dietary Fats results in increased negative regulation of transferase activity] which results in decreased glutathione transferase activity, in Testis (PMID 32450208)
- gamma-sitosterol inhibits the reaction [[Dietary Fats co-treated with Sucrose] results in decreased glutathione transferase activity], in Kidney (PMID 39986364)
- Metformin inhibits the reaction [[Dietary Fats co-treated with Sucrose] results in decreased glutathione transferase activity], in Kidney (PMID 39986364)
- Orlistat inhibits the reaction [[Dietary Fats results in increased negative regulation of transferase activity] which results in decreased glutathione transferase activity], in Testis (PMID 32450208)
- [Dietary Fats co-treated with Streptozocin co-treated with Plant Extracts] affects glycogen biosynthetic process, in Liver (PMID 21439094)
- [Dietary Fats co-treated with Streptozocin co-treated with Plant Extracts] affects glycogen biosynthetic process, in Muscle, Skeletal (PMID 21439094)
- [Dietary Fats co-treated with Streptozocin co-treated with Quercetin] affects glycogen biosynthetic process, in Liver (PMID 21439094)
- Ficusin inhibits the reaction [[Streptozocin co-treated with Dietary Fats] results in decreased glycogen biosynthetic process], in Liver (PMID 27350165)
- Pioglitazone inhibits the reaction [[Streptozocin co-treated with Dietary Fats] results in decreased glycogen biosynthetic process], in Liver (PMID 27350165)
- [Streptozocin co-treated with Dietary Fats] results in decreased glycogen biosynthetic process, in Liver (PMID 27350165)
- chebulagic acid inhibits the reaction [[[Streptozocin co-treated with Dietary Fats] affects glycogen metabolic process] which results in decreased abundance of Glycogen], in Liver (PMID 34470562)
- chebulagic acid inhibits the reaction [[[Streptozocin co-treated with Dietary Fats] affects glycogen metabolic process] which results in decreased abundance of Glycogen], in Muscles (PMID 34470562)
- [Dietary Fats co-treated with Streptozocin] affects glycogen metabolic process, in Liver (PMID 36169646)
- [[Dietary Fats co-treated with Streptozocin] affects glycogen metabolic process] which results in decreased abundance of Glycogen, in Liver (PMID 36169646)
- nerolidol inhibits the reaction [[[Dietary Fats co-treated with Streptozocin] affects glycogen metabolic process] which results in decreased abundance of Glycogen], in Liver (PMID 36169646)
- [Streptozocin co-treated with Dietary Fats] affects glycogen metabolic process, in Liver (PMID 34470562)
- [Streptozocin co-treated with Dietary Fats] affects glycogen metabolic process, in Muscles (PMID 34470562)
- [[Streptozocin co-treated with Dietary Fats] affects glycogen metabolic process] which results in decreased abundance of Glycogen, in Liver (PMID 34470562)
- [[Streptozocin co-treated with Dietary Fats] affects glycogen metabolic process] which results in decreased abundance of Glycogen, in Muscles (PMID 34470562)
- chebulagic acid inhibits the reaction [[Streptozocin co-treated with Dietary Fats] results in increased glycogen phosphorylase activity], in Liver (PMID 34470562)
- [Streptozocin co-treated with Dietary Fats] results in increased glycogen phosphorylase activity, in Liver (PMID 34470562)
- Dietary Fats results in decreased G protein-coupled acetylcholine receptor signaling pathway, in Heart (PMID 20074626)
- chebulagic acid inhibits the reaction [[Streptozocin co-treated with Dietary Fats] results in decreased hexokinase activity], in Liver (PMID 34470562)
- [Streptozocin co-treated with Dietary Fats] results in decreased hexokinase activity, in Liver (PMID 34470562)
- [Dietary Fats co-treated with Streptozocin] inhibits the reaction [Ovalbumin results in increased histamine secretion], in Lung (PMID 36547818)
- Metformin promotes the reaction [[Dietary Fats co-treated with Streptozocin] inhibits the reaction [Ovalbumin results in increased histamine secretion]], in Lung (PMID 36547818)
- Butyric Acid inhibits the reaction [[Dietary Fats co-treated with Streptozocin] results in increased histone deacetylase activity], in Liver (PMID 27270450)
- [Dietary Fats co-treated with Streptozocin] results in increased histone deacetylase activity, in Liver (PMID 27270450)
- Metformin inhibits the reaction [[Dietary Fats co-treated with Streptozocin] results in increased histone deacetylase activity], in Liver (PMID 27270450)
- Dietary Fats results in increased histone H2B conserved C-terminal lysine ubiquitination, in Aorta, Thoracic (PMID 28946194)
- [Dietary Fats results in increased histone H2B conserved C-terminal lysine ubiquitination] which binds to AGTR1A promoter, in Aorta, Thoracic (PMID 28946194)
- [Dietary Fats results in increased histone H2B conserved C-terminal lysine ubiquitination] which binds to AGTR2 promoter, in Aorta, Thoracic (PMID 28946194)
- [Dietary Fats results in increased histone H2B conserved C-terminal lysine ubiquitination] which binds to CCL2 promoter, in Aorta, Thoracic (PMID 28946194)
- esculetin inhibits the reaction [Dietary Fats results in increased histone H2B conserved C-terminal lysine ubiquitination], in Aorta, Thoracic (PMID 28946194)
- esculetin inhibits the reaction [[Dietary Fats results in increased histone H2B conserved C-terminal lysine ubiquitination] which binds to AGTR1A promoter], in Aorta, Thoracic (PMID 28946194)
- esculetin inhibits the reaction [[Dietary Fats results in increased histone H2B conserved C-terminal lysine ubiquitination] which binds to AGTR2 promoter], in Aorta, Thoracic (PMID 28946194)
- esculetin inhibits the reaction [[Dietary Fats results in increased histone H2B conserved C-terminal lysine ubiquitination] which binds to CCL2 promoter], in Aorta, Thoracic (PMID 28946194)
- esculetin inhibits the reaction [[Streptozocin co-treated with Dietary Fats] results in increased histone H2B conserved C-terminal lysine ubiquitination], in Aorta, Thoracic (PMID 28946194)
- esculetin inhibits the reaction [[[Streptozocin co-treated with Dietary Fats] results in increased histone H2B conserved C-terminal lysine ubiquitination] which binds to CCL2 promoter], in Aorta, Thoracic (PMID 28946194)
- esculetin inhibits the reaction [[[Streptozocin co-treated with Dietary Fats] results in increased histone H2B conserved C-terminal lysine ubiquitination] which binds to TGFB1 promoter], in Aorta, Thoracic (PMID 28946194)
- [Streptozocin co-treated with Dietary Fats] results in increased histone H2B conserved C-terminal lysine ubiquitination, in Aorta, Thoracic (PMID 28946194)
- [[Streptozocin co-treated with Dietary Fats] results in increased histone H2B conserved C-terminal lysine ubiquitination] which binds to CCL2 promoter, in Aorta, Thoracic (PMID 28946194)
- [[Streptozocin co-treated with Dietary Fats] results in increased histone H2B conserved C-terminal lysine ubiquitination] which binds to TGFB1 promoter, in Aorta, Thoracic (PMID 28946194)
- Butyric Acid inhibits the reaction [[Dietary Fats co-treated with Streptozocin] results in decreased histone H3 acetylation], in Liver (PMID 27270450)
- [Dietary Fats co-treated with Streptozocin] results in decreased histone H3 acetylation, in Liver (PMID 27270450)
- Metformin inhibits the reaction [[Dietary Fats co-treated with Streptozocin] results in decreased histone H3 acetylation], in Liver (PMID 27270450)
- Atorvastatin inhibits the reaction [[Dietary Fats affects homocysteine metabolic process] which results in increased abundance of Homocysteine], in Heart (PMID 32048413)
- Dietary Fats affects homocysteine metabolic process, in Heart (PMID 32048413)
- [Dietary Fats affects homocysteine metabolic process] which results in increased abundance of Homocysteine, in Heart (PMID 32048413)
- Dietary Fats affects host-mediated regulation of intestinal microbiota composition, in Feces (PMID 33262480)
- Dietary Fats promotes the reaction [Chlorpyrifos results in increased host-mediated regulation of intestinal microbiota composition], in Feces (PMID 31400786)
- nuciferine inhibits the reaction [Dietary Fats affects host-mediated regulation of intestinal microbiota composition], in Feces (PMID 33262480)
- [APP protein co-treated with Dietary Fats] results in increased hydrogen peroxide biosynthetic process, in Hippocampus (PMID 29729307)
- Coconut Oil inhibits the reaction [[APP protein co-treated with Dietary Fats] results in increased hydrogen peroxide biosynthetic process], in Hippocampus (PMID 29729307)
- Coconut Oil inhibits the reaction [Dietary Fats results in increased hydrogen peroxide biosynthetic process], in Hippocampus (PMID 29729307)
- Dietary Fats results in increased hydrogen peroxide biosynthetic process, in Hippocampus (PMID 29729307)
- argan oil inhibits the reaction [[Dietary Fats affects hydrogen peroxide metabolic process] which results in increased abundance of Hydrogen Peroxide], in Plasma (PMID 25694362)
- Dietary Fats affects hydrogen peroxide metabolic process, in Plasma (PMID 25694362)
- [Dietary Fats affects hydrogen peroxide metabolic process] which results in increased abundance of Hydrogen Peroxide, in Plasma (PMID 25694362)
- [bisphenol A co-treated with Dietary Fats] results in increased inflammatory response, in Liver (PMID 36466761)
- Caffeine inhibits the reaction [Dietary Fats results in increased inflammatory response], in Liver (PMID 29249184)
- [Cholesterol, Dietary co-treated with Dietary Fats] results in increased inflammatory response, in Liver (PMID 34740672)
- cyanoginosin LR affects the reaction [[Cholesterol, Dietary co-treated with Dietary Fats] results in increased inflammatory response], in Liver (PMID 34740672)
- [Dietary Fats co-treated with Dibutyl Phthalate] results in increased inflammatory response, in Liver (PMID 33508418)
- [Dietary Fats co-treated with Dimethylnitrosamine] results in increased inflammatory response, in Liver (PMID 32833043)
- [Dietary Fats co-treated with Dust] affects inflammatory response, in Liver (PMID 34745924)
- Dietary Fats promotes the reaction [Diazinon results in increased inflammatory response], in Liver (PMID 30359674)
- Dietary Fats results in increased inflammatory response, in Liver (PMID 29249184, 32833043, 39536891)
- Dimethyl Fumarate inhibits the reaction [[Streptozocin co-treated with Dietary Fats] results in increased inflammatory response], in Liver (PMID 36999408)
- Diosgenin inhibits the reaction [Dietary Fats results in increased inflammatory response], in Liver (PMID 39536891)
- [Fructose co-treated with Dietary Fats] results in increased inflammatory response, in Kidney (PMID 32259528)
- Gallic Acid affects the reaction [[Dietary Fats co-treated with Dust] affects inflammatory response], in Liver (PMID 34745924)
- GJB1 protein affects the reaction [Dietary Fats results in increased inflammatory response], in Liver (PMID 32833043)
- [Glyburide co-treated with Dimethyl Fumarate] inhibits the reaction [[Streptozocin co-treated with Dietary Fats] results in increased inflammatory response], in Liver (PMID 36999408)
- Glyburide inhibits the reaction [[Streptozocin co-treated with Dietary Fats] results in increased inflammatory response], in Liver (PMID 36999408)
- Metformin inhibits the reaction [[Streptozocin co-treated with Dietary Fats] results in increased inflammatory response], in Liver (PMID 36999408)
- Simvastatin inhibits the reaction [Dietary Fats results in increased inflammatory response], in Liver (PMID 39536891)
- [Streptozocin co-treated with Dietary Fats] results in increased inflammatory response, in Liver (PMID 36999408)
- [Ethanol co-treated with Dietary Fats] affects insulin-like growth factor receptor signaling pathway, in Liver (PMID 24275070)
- Dietary Fats affects insulin metabolic process, in Serum (PMID 22464149)
- Thioctic Acid inhibits the reaction [Dietary Fats affects insulin metabolic process], in Serum (PMID 22464149)
- [Dietary Fats results in increased transepithelial transport] which results in increased intestinal absorption, in Intestines (PMID 27648135)
- [[Dietary Fats results in increased transepithelial transport] which results in increased intestinal absorption] which results in increased uptake of Cannabidiol, in Intestines (PMID 27648135)
- [[Dietary Fats results in increased transepithelial transport] which results in increased intestinal absorption] which results in increased uptake of Dronabinol, in Intestines (PMID 27648135)
